EC 3.1.26.1: Physarum polycephalum ribonuclease

Reaction catalysed:
- Endonucleolytic cleavage to 5'-phosphomonoester
Class: Hydrolases (EC 3.-.-.-) > Acting on ester bonds (EC 3.1.-.-) > Endoribonucleases producing 5'-phosphomonoesters (EC 3.1.26.-)

Swiss-Prot proteins (1 in 1 organisms):
- Badhamia polycephala (Many-headed slime mold) (Physarum polycephalum): P81477
